Regulation of axon regeneration enabled by slc1a4 Drer
Organism: Danio rerio
Type: Gene Ontology causal activity model
Gene products: slc1a4

Activities:
1. activity of slc1a4 [mutant phenotype: PMID 39456733]
   is causally upstream of or within regulation of axon regeneration [mutant phenotype: PMID 39456733]